mir92a-2 (ZFIN:ZDB-MIRNAG-090929-102)
Organism: Danio rerio
Type: Gene Ontology causal activity model

Annotated activities:
- mir92a-2 acts causally upstream of or within miRNA-mediated post-transcriptional gene silencing [PMID 21447552]
- mir92a-2 acts causally upstream of or within left/right pattern formation [PMID 21447552]